Organism: Homo sapiens

Regulation collected from pathway and interaction resources:
1. AR (Androgen receptor) regulates transcription of [this gene product] [HTRIdb; PMID 20610535]
2. FOXP3 (Forkhead box protein P3) regulates transcription of [this gene product] [HTRIdb; PMID 20554955]
3. Binding partners, no direction known: GRB2 [IntAct, Lit-BM-17; PMID 25814554]; KDELR3 [HINT, HuRI; PMID 33961781]

Intercellular roles and location: cell surface, extracellular, intracellular, plasma membrane transmembrane, receptor, transmembrane

Target: TSPAN2
Identifier: O60636
Protein name: Tetraspanin-2